SB 203580 (part 1 of 2)
Rattus norvegicus, Comparative Toxicogenomics Database, MeSH C093642

SB 203580 results in decreased activity of protein:
- Mapk11, Mapk14 (PMID 24376630)
- Areg (PMID 12589827)
- Mpo (PMID 17368305)
- Ngf (PMID 9733710)

SB 203580 results in increased expression of mRNA:
- Adipoq, Pparg (PMID 24412557)
- Cyp1a1 (PMID 24247421)
- Tsc22d1 (PMID 26464165)

SB 203580 results in decreased expression of mRNA:
- Nos2, Ptgs2 (PMID 17368305)
- Fos (PMID 11053056)
- Nppb (PMID 21084678)

SB 203580 results in increased secretion of protein:
- Adm, Fgf2 (PMID 28087833)
- Adipoq (PMID 24412557)

SB 203580 affects the expression of mRNA:
- Ece1, Myh7 (PMID 21084678)
- Mmp2 (PMID 16575906)

SB 203580 results in decreased expression of protein:
- Il1b, Nos2, Ptgs2 (PMID 17368305)

SB 203580 results in increased phosphorylation of protein:
- Mapk1, Mapk3, Mapk8 (PMID 28087833)

SB 203580 affects the activity of protein:
- Elk1, Gata4 (PMID 21084678)

SB 203580 affects the expression of protein:
- Mmp2 (PMID 16575906)
- Nppb (PMID 21084678)

SB 203580 results in decreased secretion of protein:
- Cxcl1 (PMID 28087833)

SB 203580 affects the secretion of protein:
- Nppa (PMID 21084678)

SB 203580 results in increased expression of protein:
- Pparg (PMID 24412557)

Interactions in context:
- SB 203580 inhibits the reaction [2-(1-carboxy-2-(3-(3,5-dichlorobenzyl)-3H-imidazol-4-yl)ethylamino)-4-methylpentanoic acid inhibits the reaction [ACE2 protein inhibits the reaction [Lipopolysaccharides results in increased expression of IL1B protein]]] (PMID 27302421)
- SB 203580 inhibits the reaction [2-(1-carboxy-2-(3-(3,5-dichlorobenzyl)-3H-imidazol-4-yl)ethylamino)-4-methylpentanoic acid inhibits the reaction [ACE2 protein inhibits the reaction [Lipopolysaccharides results in increased expression of TNF protein]]] (PMID 27302421)
- SB 203580 inhibits the reaction [7-Ala-angiotensin (1-7) inhibits the reaction [ACE2 protein inhibits the reaction [Lipopolysaccharides results in increased expression of IL1B protein]]] (PMID 27302421)
- SB 203580 inhibits the reaction [7-Ala-angiotensin (1-7) inhibits the reaction [ACE2 protein inhibits the reaction [Lipopolysaccharides results in increased expression of TNF protein]]] (PMID 27302421)
- SB 203580 inhibits the reaction [Ethanol results in decreased secretion of ADIPOQ protein] (PMID 24412557)
- SB 203580 inhibits the reaction [diphenylarsinic acid results in increased secretion of ADM protein] (PMID 28087833)
- SB 203580 inhibits the reaction [Vitamin A results in increased expression of AGER protein] (PMID 21807062)
- SB 203580 inhibits the reaction [AGT protein inhibits the reaction [Glycochenodeoxycholic Acid results in increased activity of CASP3 protein]] (PMID 23300732)
- SB 203580 inhibits the reaction [AGT protein modified form results in increased activity of GATA4 protein] (PMID 21108934)
- SB 203580 inhibits the reaction [AGT protein modified form results in increased expression of FGF2 mRNA] (PMID 21108934)
- SB 203580 inhibits the reaction [AGT protein modified form results in increased expression of FGF2 protein] (PMID 21108934)
- SB 203580 inhibits the reaction [AGT protein results in increased expression of POSTN mRNA] (PMID 17485602)
- SB 203580 inhibits the reaction [AGT protein results in increased expression of PTGS2 mRNA] (PMID 19145780)
- SB 203580 inhibits the reaction [AGT protein results in increased expression of PTGS2 protein] (PMID 19145780)
- SB 203580 inhibits the reaction [AGT protein results in increased expression of REG3G mRNA] (PMID 27798352)
- SB 203580 inhibits the reaction [AGT protein results in increased phosphorylation of CREB1 protein] (PMID 19145780)
- SB 203580 inhibits the reaction [Glucose results in increased expression of AGT mRNA] (PMID 12130563)
- SB 203580 inhibits the reaction [Glucose results in increased expression of AGT protein] (PMID 12130563)
- [SB 203580 binds to and results in increased activity of AHR protein] which results in increased susceptibility to Sunitinib (PMID 24247421)
- SB 203580 inhibits the reaction [T-2 Toxin results in decreased expression of AKNA mRNA] (PMID 29079362)
- SB 203580 inhibits the reaction [Curcumin results in increased expression of AKR1B1 mRNA] (PMID 17640564)
- SB 203580 inhibits the reaction [Hydrogen Peroxide affects the localization of ALOX5 protein] (PMID 18951527)
- SB 203580 inhibits the reaction [[Oxygen deficiency co-treated with Glucose deficiency] affects the localization of ALOX5 protein] (PMID 18951527)
- SB 203580 inhibits the reaction [Hydrogen Peroxide results in increased expression of ARPC2 protein] (PMID 24152438)
- SB 203580 inhibits the reaction [manganese chloride results in increased phosphorylation of ATF1 protein] (PMID 16787641)
- SB 203580 inhibits the reaction [Manganese results in increased phosphorylation of ATF1 protein] (PMID 16787641)
- SB 203580 inhibits the reaction [dinitrophenyl-human serum albumin conjugate results in increased phosphorylation of ATF2 protein] (PMID 10611455)
- SB 203580 inhibits the reaction [Oxaliplatin results in increased phosphorylation of ATF2 protein] (PMID 19428505)
- SB 203580 inhibits the reaction [Cisplatin results in increased expression of BAX protein] (PMID 19428505)
- SB 203580 inhibits the reaction [osthol inhibits the reaction [Antineoplastic Agents, Immunological results in increased expression of BAX protein]] (PMID 37769856)
- SB 203580 inhibits the reaction [Oxaliplatin results in increased expression of BAX protein] (PMID 19428505)
- SB 203580 promotes the reaction [Cisplatin results in increased expression of BAX protein] (PMID 19578154)
- SB 203580 inhibits the reaction [Cisplatin results in increased phosphorylation of and results in decreased activity of BCL2 protein] (PMID 19428505)
- SB 203580 inhibits the reaction [Oxaliplatin results in increased phosphorylation of and results in decreased activity of BCL2 protein] (PMID 19428505)
- SB 203580 promotes the reaction [Cisplatin results in decreased expression of BCL2L1 protein] (PMID 19578154)
- SB 203580 inhibits the reaction [sodium arsenite results in increased phosphorylation of BCL2L11 protein] (PMID 16818494)
- SB 203580 inhibits the reaction [decamethrin results in increased expression of BECN1 protein] (PMID 26588882)
- SB 203580 inhibits the reaction [osthol inhibits the reaction [Antineoplastic Agents, Immunological results in decreased expression of BECN1 protein]] (PMID 37769856)
- [pyrazolanthrone co-treated with SB 203580 co-treated with 2-(2-amino-3-methoxyphenyl)-4H-1-benzopyran-4-one] inhibits the reaction [Quercetin results in increased expression of BGLAP protein] (PMID 26136938)
- SB 203580 inhibits the reaction [cobaltous chloride results in increased expression of BGLAP protein] (PMID 31472278)
- SB 203580 inhibits the reaction [Quercetin results in increased expression of BGLAP protein] (PMID 26136938)
- SB 203580 inhibits the reaction [Quercetin results in increased expression of BMP2 mRNA] (PMID 26136938)
- SB 203580 inhibits the reaction [Telmisartan results in decreased expression of CACNA1G mRNA] (PMID 19292980)
- SB 203580 inhibits the reaction [Telmisartan results in decreased expression of CACNA1H mRNA] (PMID 19292980)
- SB 203580 inhibits the reaction [Acrolein results in increased cleavage of CASP1 protein] (PMID 31639409)
- SB 203580 inhibits the reaction [Arsenic Trioxide results in increased expression of CASP3 protein] (PMID 28391263)
- SB 203580 inhibits the reaction [cobaltous chloride results in increased cleavage of and results in increased activity of CASP3 protein] (PMID 21998720)
- SB 203580 inhibits the reaction [Cocaine results in increased activity of CASP3 protein] (PMID 15365088)
- SB 203580 inhibits the reaction [decamethrin results in increased cleavage of CASP3 protein] (PMID 26588882)
- SB 203580 inhibits the reaction [Doxorubicin results in increased expression of CASP3 protein] (PMID 30928397)
- SB 203580 inhibits the reaction [[IFNG protein co-treated with IL1B protein] results in increased activity of CASP3 protein] (PMID 21295052)
- SB 203580 inhibits the reaction [Methamphetamine results in increased cleavage of CASP3 protein] (PMID 29297590)
- SB 203580 inhibits the reaction [osthol inhibits the reaction [Antineoplastic Agents, Immunological results in increased expression of CASP3 protein]] (PMID 37769856)
- SB 203580 inhibits the reaction [satratoxin H results in increased cleavage of CASP3 protein] (PMID 22863859)
- SB 203580 inhibits the reaction [tributyltin results in increased expression of CASP3 protein] (PMID 23743147)
- SB 203580 promotes the reaction [Cadmium results in increased activity of and results in increased cleavage of CASP3 protein] (PMID 24824807)
- SB 203580 promotes the reaction [Cisplatin results in increased activity of CASP3 protein] (PMID 19578154)
- SB 203580 inhibits the reaction [Cocaine results in increased activity of CASP9 protein] (PMID 15365088)
- SB 203580 inhibits the reaction [[sodium arsenite co-treated with Cadmium Chloride co-treated with lead acetate] results in increased cleavage of CASP9 protein] (PMID 26396915)
- SB 203580 inhibits the reaction [diphenylarsinic acid results in increased secretion of CCL2 protein] (PMID 28087833)
- SB 203580 inhibits the reaction [[Paraquat results in increased abundance of Reactive Oxygen Species] which results in increased secretion of CCL2 protein] (PMID 24376630)
- SB 203580 inhibits the reaction [[Antimony Potassium Tartrate results in increased abundance of Antimony] which results in increased expression of CCND1 protein] (PMID 34571074)
- SB 203580 inhibits the reaction [esculetin results in decreased expression of CDK2 protein] (PMID 21600278)
- SB 203580 inhibits the reaction [esculetin results in decreased expression of CDK4 protein] (PMID 21600278)
- SB 203580 inhibits the reaction [esculetin results in increased expression of CDKN1A protein] (PMID 21600278)
- SB 203580 inhibits the reaction [pyrrolidine dithiocarbamic acid results in increased expression of CDKN1A protein] (PMID 14603533)
- SB 203580 inhibits the reaction [Particulate Matter results in increased expression of CHRM3 mRNA] (PMID 26916448)
- SB 203580 inhibits the reaction [Particulate Matter results in increased expression of CHRM3 protein] (PMID 26916448)
- SB 203580 inhibits the reaction [sodium arsenite results in increased phosphorylation of CHUK protein] (PMID 19616567)
- SB 203580 inhibits the reaction [CLDN2 protein results in increased expression of IL1B mRNA] (PMID 15350541)
- SB 203580 inhibits the reaction [CLDN2 protein results in increased expression of IL1B protein] (PMID 15350541)
- SB 203580 inhibits the reaction [Acetaldehyde results in increased expression of COL1A1 mRNA] (PMID 12065697)
- SB 203580 inhibits the reaction [cobaltous chloride results in increased expression of COL1A2 mRNA] (PMID 31472278)
- SB 203580 inhibits the reaction [cobaltous chloride results in increased expression of COL1A2 protein] (PMID 31472278)
- SB 203580 inhibits the reaction [[Antimony Potassium Tartrate results in increased abundance of Antimony] which results in increased phosphorylation of CREB1 protein] (PMID 34571074)
- SB 203580 inhibits the reaction [diphenylarsinic acid results in increased phosphorylation of CREB1 protein] (PMID 28087833)
- SB 203580 inhibits the reaction [EDN1 protein results in increased phosphorylation of CREB1 protein] (PMID 14741741)
- SB 203580 inhibits the reaction [[manganese chloride results in increased abundance of Manganese] which results in increased phosphorylation of CREB1 protein] (PMID 30951808)
- SB 203580 inhibits the reaction [manganese chloride results in increased phosphorylation of CREB1 protein] (PMID 16787641)
- SB 203580 inhibits the reaction [Manganese results in increased phosphorylation of CREB1 protein] (PMID 16787641)
- SB 203580 inhibits the reaction [Lipopolysaccharides results in increased expression of CRH mRNA] (PMID 21959975)
- SB 203580 inhibits the reaction [diphenylarsinic acid results in increased secretion of CXCL1 protein] (PMID 28087833)
- SB 203580 inhibits the reaction [Resveratrol results in decreased expression of CXCL1 protein] (PMID 21192278)
- SB 203580 inhibits the reaction [Tropisetron results in decreased expression of CXCL1 protein] (PMID 23285267)
- SB 203580 inhibits the reaction [[Paraquat results in increased abundance of Reactive Oxygen Species] which results in increased secretion of CXCL2 protein] (PMID 24376630)
- SB 203580 inhibits the reaction [Resveratrol results in decreased expression of CXCL2 protein] (PMID 21192278)
- SB 203580 inhibits the reaction [Tropisetron results in decreased expression of CXCL2 protein] (PMID 23285267)
- SB 203580 promotes the reaction [Cisplatin affects the localization of CYCS protein] (PMID 19578154)
- SB 203580 inhibits the reaction [nickel sulfate results in decreased expression of CYP11A1 mRNA] (PMID 29567110)
- SB 203580 inhibits the reaction [nickel sulfate results in decreased expression of CYP11A1 protein] (PMID 29567110)
- SB 203580 inhibits the reaction [nickel sulfate results in decreased expression of CYP17A1 mRNA] (PMID 29567110)
- SB 203580 inhibits the reaction [nickel sulfate results in decreased expression of CYP17A1 protein] (PMID 29567110)
- SB 203580 promotes the reaction [Sunitinib results in increased expression of CYP1A1 mRNA] (PMID 24247421)
- SB 203580 inhibits the reaction [Hydrogen Peroxide results in increased expression of DIO2 mRNA] (PMID 18420745)
- SB 203580 inhibits the reaction [Fluoxetine results in increased expression of DIO3 mRNA] (PMID 15456934)
- SB 203580 inhibits the reaction [Hydrogen Peroxide results in increased activity of DIO3 protein] (PMID 18420745)
- SB 203580 inhibits the reaction [Hydrogen Peroxide results in increased expression of DIO3 mRNA] (PMID 18420745)
- SB 203580 inhibits the reaction [Cadmium results in increased expression of DUSP1 mRNA] (PMID 18573614)
- SB 203580 inhibits the reaction [Cadmium results in increased expression of DUSP1 protein] (PMID 18573614)
- SB 203580 inhibits the reaction [Oxygen deficiency results in increased expression of DUSP1 mRNA] (PMID 11577072)
- SB 203580 promotes the reaction [Lipopolysaccharides results in increased phosphorylation of DUSP1 protein] (PMID 20885979)
- SB 203580 inhibits the reaction [Smoke results in increased expression of EDNRA protein] (PMID 36183783)
- SB 203580 inhibits the reaction [Cyclosporine results in increased expression of EDNRB mRNA] (PMID 25772258)
- SB 203580 inhibits the reaction [Cyclosporine results in increased expression of EDNRB protein] (PMID 25772258)
- SB 203580 inhibits the reaction [Particulate Matter results in increased expression of EDNRB mRNA] (PMID 20561571)
- SB 203580 inhibits the reaction [Particulate Matter results in increased expression of EDNRB protein] (PMID 20561571, 26496744)
- SB 203580 inhibits the reaction [Smoke results in increased expression of EDNRB mRNA] (PMID 18718921)
- SB 203580 inhibits the reaction [Smoke results in increased expression of EDNRB protein] (PMID 18718921, 36183783)
- SB 203580 results in decreased activity of [arsenite co-treated with EGF protein] (PMID 9733710)
- SB 203580 inhibits the reaction [Quercetin results in increased expression of EGR1 mRNA] (PMID 22174042)
- SB 203580 inhibits the reaction [Quercetin results in increased expression of EGR1 protein] (PMID 22174042)
- SB 203580 inhibits the reaction [Doxorubicin results in decreased expression of EP300 protein] (PMID 15767673)
- SB 203580 inhibits the reaction [MAP2K6 protein results in decreased expression of EP300 protein] (PMID 15767673)
- SB 203580 inhibits the reaction [FGF1 protein results in increased expression of POSTN mRNA] (PMID 15121739)
- SB 203580 promotes the reaction [diphenylarsinic acid results in increased secretion of FGF2 protein] (PMID 28087833)
- SB 203580 inhibits the reaction [Pyruvaldehyde results in increased expression of FN1 mRNA] (PMID 17635749)
- SB 203580 inhibits the reaction [[sphingosine 1-phosphate co-treated with Glucose] results in increased expression of FN1 protein] (PMID 22406263)
- SB 203580 promotes the reaction [diphenylarsinic acid results in increased expression of and results in increased phosphorylation of FOS protein] (PMID 28087833)
- SB 203580 inhibits the reaction [Manganese results in increased phosphorylation of FOXO3 protein] (PMID 24787138)
- SB 203580 inhibits the reaction [FSHB protein results in increased abundance of Estradiol] (PMID 22067323)
- SB 203580 inhibits the reaction [[Antimony Potassium Tartrate results in increased abundance of Antimony] which results in increased expression of GFAP mRNA] (PMID 34571074)
- SB 203580 inhibits the reaction [[Antimony Potassium Tartrate results in increased abundance of Antimony] which results in increased expression of GFAP protein] (PMID 34571074)
- SB 203580 inhibits the reaction [4-hydroxy-2-nonenal results in increased expression of GGT1 mRNA] (PMID 16195535)
- SB 203580 inhibits the reaction [deoxynivalenol results in decreased expression of GH1 mRNA] (PMID 26141394)
- SB 203580 inhibits the reaction [deoxynivalenol results in decreased expression of GH1 protein] (PMID 26141394)
- SB 203580 inhibits the reaction [T-2 Toxin results in decreased expression of GH1 mRNA] (PMID 29079362)
- SB 203580 inhibits the reaction [Phenylephrine results in increased expression of GJA1 mRNA] (PMID 18445782)
- SB 203580 inhibits the reaction [Phenylephrine results in increased expression of GJA1 protein] (PMID 18445782)
- SB 203580 inhibits the reaction [[Paraquat results in increased abundance of Reactive Oxygen Species] which results in decreased expression of GLUL protein] (PMID 24376630)
- SB 203580 affects the reaction [Sodium Glutamate affects the expression of GRIA2] (PMID 15139026)
- SB 203580 inhibits the reaction [15-deoxyprostaglandin J2 results in increased expression of HMOX1 protein] (PMID 20020468)
- SB 203580 inhibits the reaction [Ascorbic Acid results in increased expression of HMOX1 protein] (PMID 23022510)
- SB 203580 inhibits the reaction [aureusidin results in increased expression of HMOX1 protein] (PMID 31790703)
- SB 203580 inhibits the reaction [diphenylarsinic acid results in increased expression of HMOX1 protein] (PMID 28087833)
- SB 203580 inhibits the reaction [manganese chloride results in increased expression of HMOX1 protein] (PMID 30040983)
- SB 203580 inhibits the reaction [Methamphetamine results in increased expression of HMOX1 protein] (PMID 19576919)
- SB 203580 inhibits the reaction [Quercetin results in increased expression of HMOX1 mRNA] (PMID 22056766)
- SB 203580 inhibits the reaction [Resveratrol results in increased expression of HMOX1 protein] (PMID 21192278)
- SB 203580 inhibits the reaction [Tropisetron results in increased expression of HMOX1 protein] (PMID 23285267)
- SB 203580 promotes the reaction [[Paraquat results in increased abundance of Reactive Oxygen Species] which results in increased expression of HMOX1 mRNA] (PMID 24376630)
- SB 203580 inhibits the reaction [nickel sulfate results in decreased expression of HSD17B3 mRNA] (PMID 29567110)
- SB 203580 inhibits the reaction [Cadmium Chloride results in increased phosphorylation of HSF1 protein] (PMID 9822662)
- SB 203580 inhibits the reaction [cyanoginosin LR results in increased phosphorylation of HSPB1 protein] (PMID 22000993)
- [SB 203580 inhibits the reaction [Lipopolysaccharides co-treated with TNF protein]] which results in increased phosphorylation of HSPB1 protein (PMID 36049518)
- SB 203580 inhibits the reaction [lysophosphatidic acid results in increased phosphorylation of HSPB1 protein] (PMID 20864298)
- SB 203580 inhibits the reaction [sodium arsenite results in increased phosphorylation of HSPB1 protein] (PMID 20864298)
- SB 203580 inhibits the reaction [Particulate Matter results in increased expression of HTR2A mRNA] (PMID 31199065)
- SB 203580 inhibits the reaction [Particulate Matter results in increased expression of HTR2A protein] (PMID 31199065)
- SB 203580 inhibits the reaction [Resveratrol results in decreased expression of ICAM1 protein] (PMID 21192278)
- SB 203580 inhibits the reaction [Tropisetron results in decreased expression of ICAM1 protein] (PMID 23285267)
- [SB 203580 co-treated with Manganese] inhibits the reaction [[Lipopolysaccharides co-treated with IFNG protein] results in increased abundance of Nitric Oxide] (PMID 16488514)
- SB 203580 inhibits the reaction [[IFNG protein co-treated with lipopolysaccharide, Escherichia coli O111 B4] results in increased abundance of Nitric Oxide] (PMID 16307444)
- SB 203580 inhibits the reaction [[IFNG protein co-treated with lipopolysaccharide, Escherichia coli O111 B4] results in increased expression of NOS2 protein] (PMID 16307444)
- SB 203580 inhibits the reaction [[IFNG protein co-treated with Lipopolysaccharides] results in increased abundance of Nitric Oxide] (PMID 12911628)
- SB 203580 inhibits the reaction [[IFNG protein co-treated with Lipopolysaccharides] results in increased expression of NOS2 protein] (PMID 12911628)
- SB 203580 inhibits the reaction [[IFNG protein co-treated with Lipopolysaccharides] results in increased expression of PTGS2 protein] (PMID 12911628)
- SB 203580 inhibits the reaction [[Lipopolysaccharides co-treated with IFNG protein] results in increased abundance of Nitric Oxide] (PMID 16488514)
- SB 203580 inhibits the reaction [Manganese promotes the reaction [[Lipopolysaccharides co-treated with IFNG protein] results in increased expression of NOS2 mRNA]] (PMID 16488514)
- SB 203580 inhibits the reaction [Manganese promotes the reaction [[Lipopolysaccharides co-treated with IFNG protein] results in increased expression of TNF protein]] (PMID 16488514)
- SB 203580 inhibits the reaction [sodium arsenite results in increased phosphorylation of IKBKB protein] (PMID 19616567)
- SB 203580 inhibits the reaction [Acrolein results in increased cleavage of IL1B protein] (PMID 31639409)
- SB 203580 inhibits the reaction [Acrolein results in increased expression of and results in increased secretion of IL1B protein] (PMID 31639409)
- SB 203580 inhibits the reaction [lead acetate results in increased expression of IL1B protein] (PMID 22728154)
- SB 203580 inhibits the reaction [Particulate Matter results in increased expression of IL1B mRNA] (PMID 31199065)
- SB 203580 inhibits the reaction [T-2 Toxin results in increased expression of IL1B mRNA] (PMID 29079362)
- SB 203580 inhibits the reaction [dinitrophenyl-human serum albumin conjugate results in increased expression of IL4 mRNA] (PMID 10611455)
- SB 203580 promotes the reaction [dinitrophenyl-human serum albumin conjugate results in increased secretion of IL4 protein] (PMID 10611455)
- SB 203580 inhibits the reaction [3'-O-(4-benzoyl)benzoyladenosine 5'-triphosphate promotes the reaction [[Oleic Acid co-treated with Palmitic Acid] results in increased secretion of IL6 protein]] (PMID 25348860)
- SB 203580 inhibits the reaction [Adenosine Triphosphate promotes the reaction [[Oleic Acid co-treated with Palmitic Acid] results in increased secretion of IL6 protein]] (PMID 25348860)
- SB 203580 inhibits the reaction [cobaltous chloride results in increased secretion of IL6 protein] (PMID 23624824)
- SB 203580 inhibits the reaction [diphenylarsinic acid results in increased secretion of IL6 protein] (PMID 28087833)
- SB 203580 inhibits the reaction [lead acetate results in increased expression of IL6 protein] (PMID 22728154)
- SB 203580 inhibits the reaction [[Paraquat results in increased abundance of Reactive Oxygen Species] which results in increased secretion of IL6 protein] (PMID 24376630)
- SB 203580 inhibits the reaction [Resveratrol results in decreased expression of IL6 protein] (PMID 21192278)
- SB 203580 inhibits the reaction [Tropisetron results in decreased expression of IL6 protein] (PMID 23285267)
- SB 203580 inhibits the reaction [conophylline results in increased expression of INS protein] (PMID 14568228)
- SB 203580 inhibits the reaction [INS1 protein results in increased activity of MAPK14 protein] (PMID 8971075)
- SB 203580 inhibits the reaction [oleoylethanolamide affects the phosphorylation of and affects the activity of INSR protein] (PMID 19345745)
- SB 203580 inhibits the reaction [Cadmium Chloride results in increased expression of JUN mRNA] (PMID 15252869)
- SB 203580 inhibits the reaction [Phenylephrine results in increased expression of JUN mRNA] (PMID 19002563)
- SB 203580 promotes the reaction [diphenylarsinic acid results in increased expression of and results in increased phosphorylation of JUN protein] (PMID 28087833)
- SB 203580 inhibits the reaction [Methamphetamine results in increased expression of KCNB1 protein] (PMID 29297590)
- SB 203580 inhibits the reaction [osthol inhibits the reaction [Antineoplastic Agents, Immunological results in decreased lipidation of MAP1LC3B protein]] (PMID 37769856)
